CDK6 (cyclin dependent kinase 6)
Homo sapiens, iPTMnet

Substrates (phosphorylation sites) (12):
- BCL2 (BCL2 apoptosis regulator): S70 (neXtProt); S87 (neXtProt); PMID 11056537
- CALD1 (caldesmon 1): S789 (neXtProt); T730 (neXtProt); PMID 16115893
- CDKN1A (cyclin dependent kinase inhibitor 1A): S130 (neXtProt); S130 (SIGNOR); PMID 16508017
- CDKN1B (cyclin dependent kinase inhibitor 1B): S10 (neXtProt); T187 (neXtProt); S10 (SIGNOR); T187 (SIGNOR); PMID 16160006
- CTNNB1 (catenin beta 1): S45 (HPRD); PMID 17208333
- FOXM1 (forkhead box M1): S35 (neXtProt); S4 (neXtProt); T611 (neXtProt); T620 (neXtProt); T627 (neXtProt); PMID 22094256
- NPM1 (nucleophosmin 1): T199 (neXtProt); T199 (UniProt); PMID 18454140, 20333249, 12058066
- PRDX1 (peroxiredoxin 1): T90 (SIGNOR); PMID 11986303
- RB1 (RB transcriptional corepressor 1): S612 (neXtProt); S780 (neXtProt); S788 (neXtProt); S795 (neXtProt); S807 (neXtProt); S811 (neXtProt); T821 (neXtProt); T826 (neXtProt); S811 (SIGNOR); T821 (UniProt); PMID 11416152, 16360038, 16936279, 22682621, 15809340
- RBL2 (RB transcriptional corepressor like 2): S1035 (SIGNOR); S672 (SIGNOR); T401 (SIGNOR); PMID 11157749
- RELA (RELA proto-oncogene, NF-kB subunit): S536 (RLIMS-P); PMID 23300567
- RUNX1 (RUNX family transcription factor 1): S21 (SIGNOR); S249 (SIGNOR); S266 (SIGNOR); S276 (SIGNOR); S397 (SIGNOR); T273 (SIGNOR); PMID 21059642, 16046550
